Organism: Bacillus subtilis 168
Source: SubtiWiki

Genes in order:
1. ycdF (BSU_02830): unknown
2. ycdG (BSU_02840): unknown

Sigma factor: sigB

Operon: ycdF to ycdG operon
